An enzyme

The enzyme described above: Transferred to 3.13.2.2
EC 3.3.1.2
Class: Hydrolases > Acting on ether bonds > Thioether and trialkylsulfonium hydrolases (deleted sub-subclass)

Comment:
* Transferred entry: S-adenosyl-L-methionine hydrolase (L-homoserine-forming), now classified as EC 3.13.2.2, S-adenosyl-L-methionine hydrolase (L-homoserine-forming)

History:
* EC 3.3.1.2 created 1972, modified 1976, modified 2018, deleted 2022
